Text mining of the figure suggests these Homo sapiens genes: NAMPT, NRK, CD38

Caption: The role of NAMPT in mammalian NAD metabolism. (a) The salvage of NAD (red labels) is predominantly by NAMPT, the rate-limiting formation of NMN from NAM and α-D-5-phosphoribosyl 1-pyrophosphate (PRPP). NMN is converted to NAD by three isoforms of NMN adenylyltransferase (NMNAT, EC 2.7.7.1). NMN can also arise from phosphorylation of nicotinamide riboside (NR), an additional salvageable NAD precursor (nicotinamide riboside kinase; NRK, EC 2.7.1.22). Other ways to generate NAD include its salvage from NA and the de novo synthesis from L-Trp. The NAD pool needs constant replenishment because of NAD use (blue labels). Lifespan extension may be promoted by SIRT1 through FOXO/p53 deacetylation. Stress stimuli (IL-1β) enhances NAD production through NAMPT over-expression. Likewise, STAT 3 (through an IL-6 signaling pathway), NF-κB and TNFα, up-regulate nampt (red DNA). PGE2 is implicated in arthritis (via mPGES-1 up-regulation). FK866 and GMX17778 inhibit NAMPT. (b) The pyrophosphorolysis reaction catalyzed by NAMPT
Paper: Recycling nicotinamide. The transition-state structure of human nicotinamide phosphoribosyltransferase. Emmanuel S. Burgos, et al. J Am Chem Soc. ;135(9):3485-3493. PMC3627370, F1
Pathway figure: NAMPT in mammalian NAD metabolism
